Terpenoid biosynthesis in Colletotrichum higginsianum (strain IMI 349063) (Crucifer anthracnose fungus)

Class: Secondary metabolite biosynthesis

Member: Non-reducing polyketide synthase dpchA, gene dpchA, UniProt A0A1B7YCC9, EC 2.3.1.-
  Function: Non-reducing polyketide synthase; part of the gene cluster that mediates the biosynthesis of the diterpenoid pyrones higginsianins A and B (PubMed:32286350). The first step of the pathway is the synthesis of the alpha-pyrone moiety by the polyketide synthase dpchA via condensation of one acetyl-CoA starter unit with 3 malonyl-CoA units and 2 methylations (Probable). The alpha-pyrone is then combined with geranylgeranyl pyrophosphate (GGPP) formed by the GGPP synthase dpchD through the action of the prenyltransferase dpchC to yield a linear alpha-pyrone diterpenoid (Probable). Subsequent steps in the diterpenoid pyrone biosynthetic pathway involve the decalin core formation, which is initiated by the epoxidation of the C10-C11 olefin by the FAD-dependent oxidoreductase dpchE, and is followed by a cyclization cascade catalyzed by the terpene cyclase dpchB (Probable). The short chain dehydrogenase/reductase dpchG then oxidizes the 8S hydroxy group to a ketone and the short chain dehydrogenase/reductase dpchH reduces the ketone to the 8R hydroxy group to yield higginsianin B (PubMed:32286350). Finally, the FAD-dependent oxidoreductase dpchF converts higginsianin B into higginsianin A (PubMed:32286350).
  Evidence for the pathway: curator inference (PMID:32286350)
Member: Terpene cyclase dpchB, gene dpchB, UniProt A0A1B7YCX1, EC 4.2.3.-
  Location: Membrane; Multi-pass membrane protein
  Function: Terpene cyclase; part of the gene cluster that mediates the biosynthesis of the diterpenoid pyrones higginsianins A and B (PubMed:32286350). The first step of the pathway is the synthesis of the alpha-pyrone moiety by the polyketide synthase dpchA via condensation of one acetyl-CoA starter unit with 3 malonyl-CoA units and 2 methylations (Probable). The alpha-pyrone is then combined with geranylgeranyl pyrophosphate (GGPP) formed by the GGPP synthase dpchD through the action of the prenyltransferase dpchC to yield a linear alpha-pyrone diterpenoid (Probable). Subsequent steps in the diterpenoid pyrone biosynthetic pathway involve the decalin core formation, which is initiated by the epoxidation of the C10-C11 olefin by the FAD-dependent oxidoreductase dpchE, and is followed by a cyclization cascade catalyzed by the terpene cyclase dpchB (Probable). The short chain dehydrogenase/reductase dpchG then oxidizes the 8S hydroxy group to a ketone and the short chain dehydrogenase/reductase dpchH reduces the ketone to the 8R hydroxy group to yield higginsianin B (PubMed:32286350). Finally, the FAD-dependent oxidoreductase dpchF converts higginsianin B into higginsianin A (PubMed:32286350).
  Evidence for the pathway: curator inference (PMID:32286350)
Member: Polyprenyl transferase dpchC, gene dpchC, UniProt A0A1B7YCK2, EC 2.5.1.-
  Cofactors: Mg(2+)
  Location: Membrane; Multi-pass membrane protein
  Function: Polyprenyl transferase; part of the gene cluster that mediates the biosynthesis of the diterpenoid pyrones higginsianins A and B (PubMed:32286350). The first step of the pathway is the synthesis of the alpha-pyrone moiety by the polyketide synthase dpchA via condensation of one acetyl-CoA starter unit with 3 malonyl-CoA units and 2 methylations (Probable). The alpha-pyrone is then combined with geranylgeranyl pyrophosphate (GGPP) formed by the GGPP synthase dpchD through the action of the prenyltransferase dpchC to yield a linear alpha-pyrone diterpenoid (Probable). Subsequent steps in the diterpenoid pyrone biosynthetic pathway involve the decalin core formation, which is initiated by the epoxidation of the C10-C11 olefin by the FAD-dependent oxidoreductase dpchE, and is followed by a cyclization cascade catalyzed by the terpene cyclase dpchB (Probable). The short chain dehydrogenase/reductase dpchG then oxidizes the 8S hydroxy group to a ketone and the short chain dehydrogenase/reductase dpchH reduces the ketone to the 8R hydroxy group to yield higginsianin B (PubMed:32286350). Finally, the FAD-dependent oxidoreductase dpchF converts higginsianin B into higginsianin A (PubMed:32286350).
  Evidence for the pathway: curator inference (PMID:32286350)
Member: Geranylgeranyl pyrophosphate synthase dpchD, gene dpchD, UniProt H1VQB1, EC 2.5.1.-, 2.5.1.1, 2.5.1.29, 2.5.1.10
  isopentenyl diphosphate + dimethylallyl diphosphate = (2E)-geranyl diphosphate + diphosphate [RHEA:22408]
  isopentenyl diphosphate + (2E)-geranyl diphosphate = (2E,6E)-farnesyl diphosphate + diphosphate [RHEA:19361]
  isopentenyl diphosphate + (2E,6E)-farnesyl diphosphate = (2E,6E,10E)-geranylgeranyl diphosphate + diphosphate [RHEA:17653]
  Cofactors: Mg(2+)
  Evidence for the pathway: curator inference (PMID:32286350)
Member: FAD-dependent monooxygenase dpchE, gene dpchE, UniProt H1VM35, EC 1.-.-.-
  Cofactors: FAD
  Location: Membrane; Single-pass membrane protein
  Function: FAD-dependent monooxygenase; part of the gene cluster that mediates the biosynthesis of the diterpenoid pyrones higginsianins A and B (PubMed:32286350). The first step of the pathway is the synthesis of the alpha-pyrone moiety by the polyketide synthase dpchA via condensation of one acetyl-CoA starter unit with 3 malonyl-CoA units and 2 methylations (Probable). The alpha-pyrone is then combined with geranylgeranyl pyrophosphate (GGPP) formed by the GGPP synthase dpchD through the action of the prenyltransferase dpchC to yield a linear alpha-pyrone diterpenoid (Probable). Subsequent steps in the diterpenoid pyrone biosynthetic pathway involve the decalin core formation, which is initiated by the epoxidation of the C10-C11 olefin by the FAD-dependent oxidoreductase dpchE, and is followed by a cyclization cascade catalyzed by the terpene cyclase dpchB (Probable). The short chain dehydrogenase/reductase dpchG then oxidizes the 8S hydroxy group to a ketone and the short chain dehydrogenase/reductase dpchH reduces the ketone to the 8R hydroxy group to yield higginsianin B (PubMed:32286350). Finally, the FAD-dependent oxidoreductase dpchF converts higginsianin B into higginsianin A (PubMed:32286350).
  Evidence for the pathway: curator inference (PMID:32286350)
Member: FAD-dependent oxidoreductase dpchF, gene dpchF, UniProt H1VQW0, EC 1.21.-.-
  Cofactors: FAD
  Function: FAD-dependent oxidoreductase; part of the gene cluster that mediates the biosynthesis of the diterpenoid pyrones higginsianins A and B (PubMed:32286350). The first step of the pathway is the synthesis of the alpha-pyrone moiety by the polyketide synthase dpchA via condensation of one acetyl-CoA starter unit with 3 malonyl-CoA units and 2 methylations (Probable). The alpha-pyrone is then combined with geranylgeranyl pyrophosphate (GGPP) formed by the GGPP synthase dpchD through the action of the prenyltransferase dpchC to yield a linear alpha-pyrone diterpenoid (Probable). Subsequent steps in the diterpenoid pyrone biosynthetic pathway involve the decalin core formation, which is initiated by the epoxidation of the C10-C11 olefin by the FAD-dependent oxidoreductase dpchE, and is followed by a cyclization cascade catalyzed by the terpene cyclase dpchB (Probable). The short chain dehydrogenase/reductase dpchG then oxidizes the 8S hydroxy group to a ketone and the short chain dehydrogenase/reductase dpchH reduces the ketone to the 8R hydroxy group to yield higginsianin B (PubMed:32286350). Finally, the FAD-dependent oxidoreductase dpchF converts higginsianin B into higginsianin A (PubMed:32286350).
  Evidence for the pathway: experimental (PMID:32286350)
Member: Short chain dehydrogenase/reductase dpchG, gene dpchG, UniProt H1VN83, EC 1.1.1.-
  Function: Short chain dehydrogenase/reductase; part of the gene cluster that mediates the biosynthesis of the diterpenoid pyrones higginsianins A and B (PubMed:32286350). The first step of the pathway is the synthesis of the alpha-pyrone moiety by the polyketide synthase dpchA via condensation of one acetyl-CoA starter unit with 3 malonyl-CoA units and 2 methylations (Probable). The alpha-pyrone is then combined with geranylgeranyl pyrophosphate (GGPP) formed by the GGPP synthase dpchD through the action of the prenyltransferase dpchC to yield a linear alpha-pyrone diterpenoid (Probable). Subsequent steps in the diterpenoid pyrone biosynthetic pathway involve the decalin core formation, which is initiated by the epoxidation of the C10-C11 olefin by the FAD-dependent oxidoreductase dpchE, and is followed by a cyclization cascade catalyzed by the terpene cyclase dpchB (Probable). The short chain dehydrogenase/reductase dpchG then oxidizes the 8S hydroxy group to a ketone and the short chain dehydrogenase/reductase dpchH reduces the ketone to the 8R hydroxy group to yield higginsianin B (PubMed:32286350). Finally, the FAD-dependent oxidoreductase dpchF converts higginsianin B into higginsianin A (PubMed:32286350).
  Evidence for the pathway: experimental (PMID:32286350)
Member: Short chain dehydrogenase/reductase dpchH, gene dpchH, UniProt A0A1B7YCL6, EC 1.1.1.-
  Location: Membrane; Single-pass membrane protein
  Function: Short chain dehydrogenase/reductase; part of the gene cluster that mediates the biosynthesis of the diterpenoid pyrones higginsianins A and B (PubMed:32286350). The first step of the pathway is the synthesis of the alpha-pyrone moiety by the polyketide synthase dpchA via condensation of one acetyl-CoA starter unit with 3 malonyl-CoA units and 2 methylations (Probable). The alpha-pyrone is then combined with geranylgeranyl pyrophosphate (GGPP) formed by the GGPP synthase dpchD through the action of the prenyltransferase dpchC to yield a linear alpha-pyrone diterpenoid (Probable). Subsequent steps in the diterpenoid pyrone biosynthetic pathway involve the decalin core formation, which is initiated by the epoxidation of the C10-C11 olefin by the FAD-dependent oxidoreductase dpchE, and is followed by a cyclization cascade catalyzed by the terpene cyclase dpchB (Probable). The short chain dehydrogenase/reductase dpchG then oxidizes the 8S hydroxy group to a ketone and the short chain dehydrogenase/reductase dpchH reduces the ketone to the 8R hydroxy group to yield higginsianin B (PubMed:32286350). Finally, the FAD-dependent oxidoreductase dpchF converts higginsianin B into higginsianin A (PubMed:32286350).
  Evidence for the pathway: experimental (PMID:32286350)
